MNXR185026: 2-alkyl-3-oxoalkanoate reductase

Reaction: H(+) + NADPH + (2R)-2-hexyl-3-oxodecanoate = NADP(+) + (2R,3S)-2-hexyl-3-hydroxydecanoate
Mass and charge balanced.
Compounds:
- H(+) (MNXM1; mnx:PROTON), H, charge 1, SMILES [H+]
- NADPH (MNXM738702; chebi:57783), C21H26N7O17P3, charge -4, SMILES NC(=O)C1=CN([C@@H]2O[C@H](COP(=O)([O-])OP(=O)([O-])OC[C@H]3O[C@@H](N4C=NC5=C4N=CN=C5N)[C@H](OP(=O)([O-])[O-])[C@@H]3O)[C@@H](O)[C@H]2O)C=CC1
- (2R)-2-hexyl-3-oxodecanoate (MNXM818411; metacycM:CPD-19861), C16H29O3, charge -1, SMILES CCCCCCCC(=O)[C@@H](CCCCCC)C(=O)[O-]
- NADP(+) (MNXM5; chebi:58349), C21H25N7O17P3, charge -3, SMILES NC(=O)C1=CC=C[N+]([C@@H]2O[C@H](COP(=O)([O-])OP(=O)([O-])OC[C@H]3O[C@@H](N4C=NC5=C4N=CN=C5N)[C@H](OP(=O)([O-])[O-])[C@@H]3O)[C@@H](O)[C@H]2O)=C1
- (2R,3S)-2-hexyl-3-hydroxydecanoate (MNXM818413; metacycM:CPD-19864), C16H31O3, charge -1, SMILES CCCCCCC[C@H](O)[C@@H](CCCCCC)C(=O)[O-]
EC numbers: 1.1.1.412 (2-alkyl-3-oxoalkanoate reductase)

The same reaction in each source database:
- MetaCyc RXN-18570: (2R,3S)-2-hexyl-3-hydroxydecanoate + NADP+ <= (2R)-2-hexyl-3-oxodecanoate + NADPH + H+
- ModelSEED rxn43224: NADP + (2R,3S)-2-hexyl-3-hydroxydecanoate = NADPH + H+ + (2R)-2-hexyl-3-oxodecanoate
